Smo (smoothened, frizzled class receptor)
Mus musculus, PhosphoSitePlus regulatory sites

Protein type: Cell development/differentiation; GPCR, Fz/Smo family; Membrane protein, integral; Membrane protein, multi-pass; Oncoprotein; Receptor, GPCR
UniProt: P56726

Modified sites with a known effect (7):
- S560 phosphorylation: WCRLTGHsDDEPKRI | function: molecular association, regulation | process: transcription, induced | protein binding: PKACA (induced) | PMID 33886552
- S594 phosphorylation: PGQELSFsMHTVSHD | function: molecular association, regulation | process: transcription, induced | protein binding: PKACA (induced) | PMID 33886552
- T597 phosphorylation: ELSFSMHtVSHDGPV | function: molecular association, regulation | process: transcription, induced | protein binding: PKACA (induced) | PMID 33886552
- S599 phosphorylation: SFSMHTVsHDGPVAG | function: molecular association, regulation | process: transcription, induced | protein binding: PKACA (induced) | PMID 33886552
- S642 phosphorylation: AILPQDVsVTPVATP | function: molecular association, regulation | process: transcription, induced | protein binding: PKACA (induced) | PMID 33886552
- T644 phosphorylation: LPQDVSVtPVATPVP | function: molecular association, regulation | process: transcription, induced | protein binding: PKACA (induced) | PMID 33886552
- T648 phosphorylation: VSVTPVAtPVPPEEQ | function: molecular association, regulation | process: transcription, induced | protein binding: PKACA (induced) | PMID 33886552
